BLM mutation
KEGG variant 641v1, Homo sapiens
Type: Loss of function
Gene: BLM  recQ-like DNA helicase BLM isoform 1

[Variations]
* mutations; OmimVar: 604610

[Networks]
* Double-strand break repair (nt06506)

[Diseases]
* Defects in RecQ helicases (H00296)
* Bloom syndrome (H01346)
* Microcephaly, growth restriction, and increased sister chromatid exchange (H02492)

[References]
* German J et al. Syndrome-causing mutations of the BLM gene in persons in the Bloom's Syndrome Registry. Hum Mutat 28:743-53 (2007) doi:10.1002/humu.20501
* Kaur E et al. Functions of BLM Helicase in Cells: Is It Acting Like a Double-Edged Sword? Front Genet 12:634789 (2021) doi:10.3389/fgene.2021.634789
